HDAC4-MEF2A complex
Homo sapiens, CORUM

Myocyte enhancer factor (MEF)-2 plays a critical role in proliferation, differentiation, and development of various cell types in a tissue specific manner. Four isoforms of MEF-2 (A-D) differentially participate in controlling the cell fate during the developmental phases of cardiac, muscle, vascular, immune and skeletal systems. MEF2 interacts with histone deacetylases (HDACs) 4 and 5, resulting in repression of the transcriptional activity of MEF2 (PMID: 10737771). HDAC4, unlike other deacetylases, shuttles between the nucleus and the cytoplasm in a process involving active nuclear export. In the nucleus, HDAC4 associates with the myocyte enhancer factor MEF2A. Binding of HDAC4 to MEF2A results in the repression of MEF2A transcriptional activation, a function that requires the deacetylase domain of HDAC4 (PMID: 10487761).

Functions: histone deacetylase activity; transcription factor binding; histone deacetylase binding
Disease: The HDAC-MEF-2 axis has been implicated in various cancers. Increased expression of class IIa HDACs has been correlated with suppression of MEF-2 transcriptional activity and poor prognosis of estrogen receptor-positive (ER+) breast tumors as well as increased proliferation of mammary epithelial cells (PMID: 10737771).
Drugs: The HDAC inhibitors and FDA approved anticancer drugs Vorinostat and Romidepsin are used for cutaneous T-cell lymphomas, Belinostat for relapsed or refractory peripheral T-cell lymphoma, and Panobinostat for multiple myeloma. Belinostat is a pan-HDAC inhibitor and was found to induce apoptosis by TGF-beta signaling-dependent down-regulation of survivin. Panobinostat is a hydroxamic acid derivative and also a pan-HDAC inhibitor. Romidepsin, a depsipeptide, is a selective inhibitor of class I HDACs, specifically HDAC1 and 2 (PMID: 31105874). HDAC4 is also trichostatin A (TSA) sensitive (PMID: 10487761).
Cell line: HEK293T cells
Purification: coimmunoprecipitation; western blot; flag tag
Reference: PMID 10737771

Subunits (2):
- HDAC4 (histone deacetylase 4): Histone deacetylase 4
- MEF2A (myocyte enhancer factor 2A): Myocyte-specific enhancer factor 2A
